EC 4.1.2.10: (R)-mandelonitrile lyase (BRENDA) (part 5 of 5)
Reaction: (R)-mandelonitrile = cyanide + benzaldehyde

Protein in Chaenomeles speciosa: studied in [Fang 2008]
Substrates and products in Chaenomeles speciosa: 2-heptanone + HCN -> (R)-2-heptanone cyanohydrin (needs long reaction time (26 h), providing low enantiomeric exess (14%), which supports the fact that methyl ketones of long aliphatic chain are poor substrates) [Fang 2008]; HCN + acetophenone -> 2-hydroxyphenylpropionitrile [Fang 2008]; biocatalyst to synthesize a series of chiral methyl ketone cyanohydrins with satisfactory conversion and conspicuous enantiomeric excess. 2',6'-dimethylacetophenone, a compound with steric hindrance on the phenyl group is unsuitable as substrate [Fang 2008]; propiophenone + HCN -> (S)-1-phenylacetone cyanohydrin (with 24% conversion and 46% enantiomeric exess) [Fang 2008]
Source tissue in Chaenomeles speciosa: seed [Fang 2008]
Temperature optimum in Chaenomeles speciosa: 4 °C (effect of buffer pH on the hydrocyanation of acetophenone) [Fang 2008]
Organic solvents in Chaenomeles speciosa: effect of different organic solvents on the hydrocyanation of acetophenone tested [Fang 2008]
Names used in Chaenomeles speciosa: Oxynitrilase [Fang 2008]

Protein in endophytic bacterium Psm-BT4509: cup1 (G9DE15) (endophytic bacterium Psm-BT4509) [Hussain 2012]
Substrates and products in endophytic bacterium Psm-BT4509: (R)-mandelonitrile <=> cyanide + benzaldehyde [Hussain 2012]; cyanide + benzaldehyde -> (R)-mandelonitrile (product: preference for (R)-product of 28%) [Hussain 2012]; HCN + 4-chlorbenzaldehyde -> (R)-2-hydroxy-2-(4-chlorophenyl)acetonitrile [Hussain 2012]; HCN + 4-phenoxybenzaldehyde -> (R)-2-hydroxy-2-(4-phenoxyphenyl)acetonitrile [Hussain 2012]
Localisation in endophytic bacterium Psm-BT4509: soluble [Hussain 2012]
Subunits in endophytic bacterium Psm-BT4509: x * 14300, SDS-PAGE [Hussain 2012]
Molecular weight in endophytic bacterium Psm-BT4509: 14300 Da (x * 14300, SDS-PAGE) [Hussain 2012]
Names used in endophytic bacterium Psm-BT4509: cupin 2 domain-containing protein [Hussain 2012]

Protein in Prunus sp.: studied in [Effenberger 2000]
Natural substrates and products in Prunus sp.: cyanide + benzaldehyde <=> (R)-mandelonitrile [Effenberger 2000]
Substrates and products in Prunus sp.: cyanide + benzaldehyde -> (R)-mandelonitrile ((R)-specific) [Effenberger 2000]
Subunits in Prunus sp.: monomer (1 * 55000-80000) [Effenberger 2000]
Molecular weight in Prunus sp.: 55000-80000 Da [Effenberger 2000]
pH optimum in Prunus sp.: 5-6 [Effenberger 2000]
Application in Prunus sp.: synthesis (used as a catalyst in the preparation of optically active cyanohydrins) [Effenberger 2000]
Names used in Prunus sp.: Hydroxynitrile lyase [Effenberger 2000]

Protein in Prunus persica: studied in [Lin 1999]
Substrates and products in Prunus persica: cyanide + 1-phenylethanone -> (2R)-2-hydroxy-2-phenylpropanenitrile [Lin 1999]; cyanide + 4-methoxybenzaldehyde -> (2R)-hydroxy(4-methoxyphenyl)ethanenitrile [Lin 1999]; cyanide + benzaldehyde -> (R)-mandelonitrile (product: more than 99% enantiomeric excess) [Lin 1999]; cyanide + furan-2-carbaldehyde -> (2R)-furan-2-yl(hydroxy)ethanenitrile [Lin 1999]; cyanide + hexan-2-one -> (2R)-2-hydroxy-2-methylhexanenitrile [Lin 1999]
Names used in Prunus persica: (R)-Oxynitrilase [Lin 1999]; hydroynitrile lyase [Lin 1999]

Protein in Pouteria sapota: studied in [Solis 2004]
Substrates and products in Pouteria sapota: cyanide + (2E)-3-methylpent-2-enal -> (2R,3E)-2-hydroxy-4-methylhex-3-enenitrile [Solis 2004]; cyanide + (2E)-hex-2-enal -> (2R,3E)-2-hydroxyhept-3-enenitrile [Solis 2004]; cyanide + (2E,4E)-hexa-2,4-dienal -> (2R,3E,5E)-2-hydroxyhepta-3,5-dienenitrile [Solis 2004]; cyanide + benzaldehyde -> (R)-mandelonitrile [Solis 2004]; cyanide + cinnamaldehyde -> (2R,3E)-2-hydroxy-4-phenylbut-3-enenitrile (i.e. (2E)-3-phenylprop-2-enal) [Solis 2004]
Source tissue in Pouteria sapota: seed (defatted meal) [Solis 2004]

Protein in Prunus serotina: MDL1 (P52706) (Ehrh.) [Zheng 1995]
Natural substrates and products in Prunus serotina: (R)-mandelonitrile -> cyanide + benzaldehyde (in Prunus serotina Ehrh. macerates, the cyanogenic diglucoside (R)-amygdalin undergoes stepwise degradation to HCN catalyzed by amygdalin hydrolase, prunasin hydrolase, and (R)-(+)-mandelonitrile lyase) [Zheng 1995]
Source tissue in Prunus serotina: fruit (temporal expression of amygdalin hydrolase and (R)-(+)-mandelonitrile lyase in ripening fruit. Expression may be under transcriptional control during fruit maturation. (R)-(+)-mandelonitrile lyase transcripts are localized within cotyledonary parenchyma cell) [Zheng 1995]; seed [Zheng 1995]
Names used in Prunus serotina: (R)-(+)-Mandelonitrile lyase [Zheng 1995]

Protein in Prunus salicina: studied in [Liu 2010]
Substrates and products in Prunus salicina: acetyltrimethylsilane + acetone cyanohydrin -> ? (both acetyltrimethylsilane conversion and enantiomeric excess of the product are above 99%) [Liu 2010]; the enzyme does not accept 3,3-dimethyl-2-butanone as substrate [Liu 2010]
Source tissue in Prunus salicina: seed [Liu 2010]
Names used in Prunus salicina: (R)-Oxynitrilase [Liu 2010]

Protein in Granulicella tundricola MP5ACTX9: AciX9_0562 (E8WYN5) [Hajnal 2013]
Substrates and products in Granulicella tundricola MP5ACTX9: (R)-mandelonitrile <=> cyanide + benzaldehyde [Hajnal 2013]; cyanide + benzaldehyde <=> (R)-mandelonitrile (product: 90% enantiomeric excess at 80% conversion using 0.5 M benzaldehyde in a biphasic reaction system with methyl tertiary butyl ether) [Hajnal 2013]

References:
[Zheng 1995] Zheng, L.; Poulton, J.E. Temporal and spatial expression of amygdalin hydrolase and (R)-(+)-mandelonitrile lyase in black cherry seeds (1995), Plant Physiol., 109, 31-39.
[Effenberger 2000] Effenberger, F.; Foerster, S.; Wajant, H. Hydroxynitrile lyases in stereoselective catalysis (2000), Curr. Opin. Biotechnol., 11, 532-539.
[Lin 1999] Lin, G.; Han, S.; Li, Z. Enzymic synthesis of (R)-cyanohydrins by three (R)-oxynitrilase sources in micro-aqueous organic medium (1999), Tetrahedron, 55, 3531-3540.
[Solis 2004] Solis, A.; Luna, H.; Manjarrez, N.; Perez, H.I. Study on the (R)-oxynitrilase activity of Pouteria sapota (2004), Tetrahedron, 60, 10427-10431.
[Fang 2008] Fang, F.; Ji, A.; Meng, Z. Biosynthesis of chiral methyl ketone cyanohydrins catalyzed by oxynitrilase in Chaenomeles speciosa seed meal (2008), React. Kinet. Catal. Lett., 93, 233-239.
[Liu 2010] Liu, S.; Zong, M. (R)-oxynitrilase from Prunus salicina catalysed synthesis of (R)-ketone-cyanohydrin by enantioselective transcyanation (2010), Prog. Biochem. Biophys., 37, 1212-1216.
[Hussain 2012] Hussain, Z.; Wiedner, R.; Steiner, K.; Hajek, T.; Avi, M.; Hecher, B.; Sessitsch, A.; Schwab, H. Characterization of two bacterial hydroxynitrile lyases with high similarity to cupin superfamily proteins (2012), Appl. Environ. Microbiol., 78, 2053-2055.
[Hajnal 2013] Hajnal, I.; Lyskowski, A.; Hanefeld, U.; Gruber, K.; Schwab, H.; Steiner, K. Biochemical and structural characterization of a novel bacterial manganese-dependent hydroxynitrile lyase (2013), FEBS J., 280, 5815-5828.